Malondialdehyde
Oryzias latipes, Comparative Toxicogenomics Database, MeSH D008315

Effects on cell and tissue processes:
- [propiconazole results in increased lipid oxidation] which results in increased abundance of Malondialdehyde, in Tissues (PMID 26619215)
